Effects of anthocyanins on neuroinflammation
Anthocyanins and Their Metabolites as Therapeutic Agents for Neurodegenerative Disease. Aimee N. Winter, et al. Antioxidants (Basel). 2019 Sep;8(9):333. PMC6770078, F5

Effects of anthocyanins on neuroinflammation. Inflammatory stimuli, such as deposits of aggregated proteins, cause activation of toll-like receptor-4 (TLR4), and downstream induction of extracellular regulated signal kinase 1/2 (ERK1/2), Akt, and p38-mitogen-activated protein kinase (p38-MAPK), which subsequently activate nuclear factor-κB (NF-κB) in microglia and astrocytes. NF-κB then translocates to the nucleus and initiates transcription of pro-inflammatory genes including, but not limited to inducible nitric oxide synthase (iNOS), cyclooxygenase-2 (COX-2) NADPH-oxidase-2 (NOX-2), and tumor necrosis factor-α (TNF-α). It is thought that anthocyanins inhibit this pathway by blocking activation of TLR4, ERK1/2, Akt, and p38-MAPK.
